MNXR153898: 3, 4-Dihydroxyphenylethanol:NADP+ Reductase

Reaction: 3,4-dihydroxyphenylacetaldehyde (MNXM1401) + H(+) (MNXM1) + NADPH (MNXM738702) = hydroxytyrosol (MNXM56953) + NADP(+) (MNXM5)
Mass and charge balanced.
Compounds:
- 3,4-dihydroxyphenylacetaldehyde (MNXM1401; chebi:27978), C8H8O3, charge 0, SMILES O=CCC1=CC=C(O)C(O)=C1
- H(+) (MNXM1; mnx:PROTON), H, charge 1, SMILES [H+]
- NADPH (MNXM738702; chebi:57783), C21H26N7O17P3, charge -4, SMILES NC(=O)C1=CN([C@@H]2O[C@H](COP(=O)([O-])OP(=O)([O-])OC[C@H]3O[C@@H](N4C=NC5=C4N=CN=C5N)[C@H](OP(=O)([O-])[O-])[C@@H]3O)[C@@H](O)[C@H]2O)C=CC1
- hydroxytyrosol (MNXM56953; chebi:68889), C8H10O3, charge 0, SMILES OCCC1=CC(O)=C(O)C=C1
- NADP(+) (MNXM5; chebi:58349), C21H25N7O17P3, charge -3, SMILES NC(=O)C1=CC=C[N+]([C@@H]2O[C@H](COP(=O)([O-])OP(=O)([O-])OC[C@H]3O[C@@H](N4C=NC5=C4N=CN=C5N)[C@H](OP(=O)([O-])[O-])[C@@H]3O)[C@@H](O)[C@H]2O)=C1

The same reaction in each source database:
- BiGG 34DHPEAR (3, 4-Dihydroxyphenylethanol:NADP+ Reductase): Nicotinamide adenine dinucleotide phosphate + 3,4-Dihydroxyphenylethanol = H+ + Nicotinamide adenine dinucleotide phosphate - reduced + 3,4-Dihydroxyphenylacetaldehyde
- VMH 34DHPEAR: h + Nicotinamide adenine dinucleotide phosphate - reduced + 3,4-Dihydroxyphenylacetaldehyde => Nicotinamide adenine dinucleotide phosphate + 3,4-Dihydroxyphenylethanol
